Organism: Homo sapiens

Complexes listed under this subunit:
1. [this subunit] [Guide2Pharma; PMID 9784130, 7988476, 15333679, 11520208, 8097479, 8769372, 9724791, 9652348, 10598788, 9650799, 9600011]

Subunit: SST